Possible Mus musculus genes, matched automatically to the figure's text: Raf1, Fshr, ac

Caption: Canonical Gαs/cAMP/PKA pathway at FSHR in target cells. The Gαs/cAMP/PKA pathway has been the most studied and is associated with various intracellular events. It is now acknowledged that PKA is not the sole target of cAMP accumulation. Indeed, EPAC is also activated upon FSH stimulation. Both PKA and EPAC contribute to the activation of MAPK, ERK and p38, whereas EPAC also leads to Akt activation. Solid lines represent facilitatory outcomes whereas, the dotted ones pertain to the inhibitory results. Adapted from Gloaguen et al. under CC-By License.
Paper: Overview of follicle stimulating hormone and its receptors in reproduction and in stem cells and cancer stem cells. Swati Haldar, et al. Int J Biol Sci. 2022;18(2):675-692. PMC8741861, F6
Pathway figure: Follicle stimulating hormone and its receptors in reproduction and in stem cells and cancer stem cells
